# MID2 (midline 2)

Organism: Homo sapiens
Source: CollecTRI
Content: signed transcription factor to target gene interactions collected from curated and text-mined resources

Activated targets (1):
- JUN (Jun proto-oncogene, AP-1 transcription factor subunit): GOA; PMID 23077300
